AMP biosynthesis via de novo pathway in Azorhizobium caulinodans (strain ATCC 43989 / DSM 5975 / JCM 20966 / LMG 6465 / NBRC 14845 / NCIMB 13405 / ORS 571)

Class: Purine metabolism

Sub-pathway: AMP from IMP
Step 1 of 2: Adenylosuccinate synthetase, gene purA (AZC_4670), UniProt A8I1V7, EC 6.3.4.4
  IMP + L-aspartate + GTP = N(6)-(1,2-dicarboxyethyl)-AMP + GDP + phosphate + 2 H(+) [RHEA:15753]
  Cofactors: Mg(2+)
  Location: Cytoplasm
  Function: Plays an important role in the de novo pathway of purine nucleotide biosynthesis. Catalyzes the first committed step in the biosynthesis of AMP from IMP.
  Evidence for the pathway: by sequence model
